# Slitrk1
Organism: Mus musculus
Protein name: SLIT and NTRK-like protein 1

Ligands in cell-cell communication lists:
- Ptprd (Receptor-type tyrosine-protein phosphatase delta): listed by ConnectomeDB2025; inferred from the human pair; PMID 23345436
- Ptprs (Receptor-type tyrosine-protein phosphatase S): listed by ConnectomeDB2025; most lists have ligand and receptor the other way round; inferred from the human pair; PMID 23345436